Organism: Arabidopsis thaliana
Source: PlantGSEA

Genes (47):
ACS2, AGP1, AGP2, AHG1, ASP3, AT1G24600, AT2G36770, AT2G42560, AT3G15760, AT3G49160, AT3G57020, AT3G58570, AT4G20320, AT4G31830, AT4G39140, AT5G05220, AT5G06370, AT5G13360, AT5G15240, AT5G44310, AT5G51680, AT5G66780, ChiC, ChlAKR, CYTC-2,
DIN2, Fes1A, GLY3, GLYI7, GSTU5, HAI3, HSA32, HSP17.4, LEA18, MYBR1, PAP8, PNC2, PYD1, Rap2.6L, RbcX2, RCI2B, RLP28, SIAR1, SOT12, TRM15, UGT73C1, UGT76E12

Up regulated (> 2 fold) with drought in WT and C2 (Table S3 PubmedID:18849493)

Gene list: PERERA_DROUGHT_WT_C2_UP
The phosphoinositide pathway and inositol-1,4,5-trisphosphate (InsP3) are implicated in plant responses to stress. To determine the downstream consequences of altered InsP3-mediated signaling, we generated transgenic Arabidopsis thaliana plants expressing the mammalian type I inositol polyphosphate 5-phosphatase (InsP 5-ptase), which specifically hydrolyzes soluble inositol phosphates and terminates the signal. Rapid transient Ca2+ responses to a cold or salt stimulus were reduced by ;30% in these transgenic plants. Drought stress studies revealed, surprisingly, that the InsP 5-ptase plants lost less water and exhibited increased drought tolerance. The onset of the drought stress was delayed in the transgenic plants, and abscisic acid (ABA) levels increased less than in the wild-type plants. Stomatal bioassays showed that transgenic guard cells were less responsive to the inhibition of opening by ABA but showed an increased sensitivity to ABA-induced closure. Transcript profiling revealed that the drought-inducible ABA-independent transcription factor DREB2A and a subset of DREB2A-regulated genes were basally upregulated in the InsP 5-ptase plants, suggesting that InsP3 is a negative regulator of these DREB2A-regulated genes. These results indicate that the drought tolerance of the InsP 5-ptase plants is mediated in part via a DREB2A-dependent pathway and that constitutive dampening of the InsP3 signal reveals unanticipated interconnections between signaling pathways.
Authors: Liming Lai and Xijin Ge
Collection: Literature
